# Phosphatidylglycerophosphatase C (pgpC, b2560, UniProt P0AD42)

Organism: Escherichia coli K-12 MG1655
EC: 3.1.3.27
General function: phospholipid catabolic process
Specific function: Lipid phosphatase which dephosphorylates phosphatidylglycerophosphate (PGP) to phosphatidylglycerol (PG).

## Reactions
Phosphatidylglycerophosphate + Water <=> Phosphatidylglycerol + Phosphate + PG(16:0/16:0)

## Metabolites
PG(16:0/16:0); Phosphate; Phosphatidylglycerophosphate; Water

## Gene Ontology
Function: dephosphorylation; glycerophospholipid biosynthetic process; integral component of plasma membrane; metal ion binding; phosphatidylglycerol biosynthetic process; phosphatidylglycerophosphatase activity; phospholipid catabolic process